Regulated entity: SPART
Type: protein
Organism: Homo sapiens
Identifier: Q8N0X7
Protein name: Spartin

Curated causal relations that act on it:
1. ITCH (E3 ubiquitin-protein ligase Itchy homolog) up-regulates the activity of SPART by binding.
  Evidence (PMID 20719964; Homo sapiens, HeLa cell): SPG20 Protein Spartin Is Recruited to Midbodies by ESCRT-III Protein Ist1 and Participates in Cytokinesis. Spartin colocalizes with Ist1 at the midbody, and depletion of Ist1 in cells significantly decreases the number of cells where spartin is present at midbodies.